# solute carrier family 26 (sulfate anion transporter), member 1
KEGG ortholog K14700
Symbol: SLC26A1, SAT1

Pathways:
  Chemical carcinogenesis - reactive oxygen species (map05208)

Diseases:
  Calcium oxalate nephrolithiasis (H02145)

Functional classification:
  KEGG Orthology (KO) > Brite Hierarchies > Protein families: signaling and cellular processes > Transporters
  Transporters > Solute carrier family (SLC) > SLC26: Multifunctional anion exchanger

Genes in model organisms:
  Homo sapiens (human): SLC26A1
  Mus musculus (house mouse): Slc26a1
  Rattus norvegicus (rat): Slc26a1
  Danio rerio (zebrafish): slc26a1

Cross-references:
  GO: 0008271
  TC: 2.A.53.2.2

References:
  Mount DB and Romero MF. The SLC26 gene family of multifunctional anion exchangers. Pflugers Arch 447:710-21 (2004) doi:10.1007/s00424-003-1090-3
  Regeer RR et al. Characterization of the human sulfate anion transporter (hsat-1) protein and gene (SAT1; SLC26A1). DNA Cell Biol 22:107-17 (2003) doi:10.1089/104454903321515913
